EC 2.7.1.52: fucokinase

Reaction catalysed:
- beta-L-fucose + ATP = beta-L-fucose 1-phosphate + ADP + H(+)
Other names: ATP:6-deoxy-L-galactose 1-phosphotransferase; fucokinase (phosphorylating); fucose kinase; L-fucokinase; L-fucose kinase
Comments:
- Forms part of a salvage pathway for reutilization of L-fucose.
- Can also phosphorylate D-arabinose, but more slowly.
Class: Transferases (EC 2.-.-.-) > Transferring phosphorus-containing groups (EC 2.7.-.-) > Phosphotransferases with an alcohol group as acceptor (EC 2.7.1.-)
Rhea reactions: beta-L-fucose + ATP = beta-L-fucose 1-phosphate + ADP + H(+) (RHEA:13241)
Cofactors recorded on its proteins: Mn(2+) (2), Mg(2+) (2)

Swiss-Prot proteins (4 in 4 organisms):
- Arabidopsis thaliana (Mouse-ear cress): FKGP (Q9LNJ9)
- Bacteroides fragilis: fkp (Q58T34)
- Homo sapiens (Human): FCSK (Q8N0W3)
- Mus musculus (Mouse): Fcsk (Q7TMC8)
